AKAP8 (Homo sapiens): relations recorded in PhosphoSitePlus

AKAP8 has its phosphorylation controlled by LYN [PMID 18698806, 21403953, 21447384, 22461510, 25770215, 25814448]; SRC [PMID 18698806, 21403953, 21447384, 22461510, 25770215, 25814448].